# Ryanodine receptors (RyR)
Class: voltage-gated ion channel

Members:
RyR1: RYR1 (ryanodine receptor 1)
RyR2: RYR2 (ryanodine receptor 2)
RyR3: RYR3 (ryanodine receptor 3)